Set: ZHANG_ROOT_DIFF
Species: Arabidopsis thaliana
Database: PlantGSEA
Description: Preferentially expressed in root (Table S 7 PubmedID:18539592)
Collection: Literature

Genes (266):
AT1G05250, AT5G10130, AT4G22610, CYP81F4, MLP329, AT5G38020, CYCP3;2, CLE2, AT5G46900, XTH19, AT1G18980, AT5G17820, THAS1, TPS-CIN, AT3G50640, AT1G31950, AT1G66800, AT3G53980, AT3G59930, LAC8, AT1G67330, AIR1, MDHAR, AT1G30720, AGL12,
AGL14, AT4G33720, SNRK2.9, GLP9, PHT1;2, ARLA1B, ARP1, AT3G25930, CYP708A2, AT3G21770, BS1, PRP3, AT4G15390, RHS13, MYB15, XTH20, AT3G20370, AT5G20550, MSL9, AT5G40510, MLO10, AT2G42060, AT1G52060, AT5G48110, AT1G77330,
RALF1, AT2G39040, AT4G13580, PHO1, AT4G22212, AT4G20230, GASA5, AT5G52790, NAI2, AT4G26010, BGLU22, AT5G28610, EDA21, CYP712A1, PRR2, AT5G66985, AT3G19430, JAL22, MIZ1, AT3G24240, SBP3, AT4G31320, GAD, AT1G73780, AT2G43610,
AT5G23840, DGR1, PAP7, HB20, AT4G11210, AT5G23830, EXLA3, AT3G46280, AT1G24320, AT2G04800, AT4G36430, GSTF14, sks15, AT1G14220, MLP34, KTI1, AT1G52070, AT5G26260, CASP3, RLP12, CYP705A25, AT2G38390, AT4G34600, AT5G66390, GLYI4,
AGP13, UCC1, FUT6, CYP86A1, AT1G31050, GSTU8, AT2G18980, ATGSTF13, Prx37, HSD4, AT1G30870, AT1G61590, ABCB4, AT5G48430, AT3G05920, DR4, WRKY65, AT5G62340, AT3G23190, AT5G44380, AT5G60520, RBOHB, CYP82F1, AT4G29690, TPS12,
AT2G19970, AT3G01190, TIP4;1, AMT1;5, IGMT1, LAC3, AT5G42500, CYP735A2, AHL19, OSM34, PYK10, AT5G26280, AT4G30170, JAL33, AT5G10580, HRS1, AT5G06800, AT3G27150, AT5G38030, TIP2;3, DLAH, ESB1, AT2G25980, AT2G34020, AT4G16260,
AT2G16005, AT2G05510, AT3G59370, MSRB9, AT3G45710, IRT1, AT5G62330, AT2G41800, PUB22, AT1G26250, RHS19, AT5G54370, AT5G37990, AT1G30750, AT3G19390, SDR4, AT1G64590, AT5G17350, AHL22, AT1G19530, AT3G13760, BGLU34, PP2-A8, ST4B, AT3G29410,
PROPEP3, AT4G12510, TRI, NAS2, LSH9, AT3G05950, IMS2, PEN1, SULTR1;2, AT4G33420, HSFA7A, GIK, AT5G04120, AT5G44920, HCHIB, AT3G26470, AT4G17800, AT1G52820, AT5G05960, AT5G51440, JAL34, NLM1, AT1G02810, PDF2.5, NRT1.5,
AT1G14960, MSRB7, AT2G16980, AT3G26460, CYP705A5, AT1G74460, SBT4.12, GMD1, PIP2;4, AT1G14120, AT4G08780, AT5G38700, AT3G45070, AT3G15240, AT3G22570, AT5G14650, AT2G21045, CASP2, AT3G25190, AT5G19890, SKOR, AT1G14240, AT5G43520, CYP71A16, AT5G19110,
CLE6, AT5G43180, AGP22, AT1G49570, AT2G18140, AT3G62040, AT2G18210, OMTF3, BAT1, RCI3, AGP30, AT4G39675, AT2G44380, PLP1, UMAMIT4, AT2G28780, AT2G39530, AT3G01260, AT3G47210, AT5G37690, AT2G39430, AT3G15357, ENDO5, UGT71C1, MRN1,
AT1G52050, AT3G45700, AT5G64100, ABCG37, AT3G13610, AT4G07820, AT4G11190, ABCG35, FLS5, MLP328, UCC2, AT4G25250, CASP1, AT1G22440, AT5G39110, AT4G29270
